Organism: Homo sapiens
Assembly: Homotrimer

Components:
1. COL24A1 (Collagen alpha-1(XXIV) chain, UniProt Q17RW2), 3 copies

Evidence: biological system reconstruction evidence based on inference from background scientific knowledge used in manual assertion (ECO:0005547)
References: PMID 1916105, PMID 17876790, PMID 29853175

Complex: Collagen type XXIV trimer
Complex Portal accession: CPX-1765
Also called: Type XXIV collagen

Fibrillar collagen may participate in regulating type I collagen fibrillogenesis at specific anatomical locations during fetal development.

Properties: Triple-helices consisting of about 1000 amino acids per chain forming a coiled coil structure. Each polypeptide forms a left-handed helix in which every third residue, glycine, comes into the centre of the superhelix.

Gene Ontology: extracellular matrix structural constituent (GO:0005201); collagen type XXIV trimer (GO:1990323)